sodium arsenite (part 19 of 23)
Mus musculus, Comparative Toxicogenomics Database, MeSH C017947

- Plant Extracts inhibits the reaction [[sodium arsenite results in increased lipid oxidation] which results in increased abundance of Malondialdehyde], in Liver (PMID 27723467)
- Plant Extracts inhibits the reaction [[sodium arsenite results in increased lipid oxidation] which results in increased abundance of Thiobarbituric Acid Reactive Substances], in Liver (PMID 24478546)
- salvianolic acid A inhibits the reaction [[[sodium arsenite results in increased abundance of Arsenic] which results in increased lipid oxidation] which results in increased abundance of Malondialdehyde], in Tissues (PMID 37879473)
- [sodium arsenite co-treated with Potassium Dichromate co-treated with coenzyme Q10] results in increased lipid oxidation, in Liver (PMID 39177155)
- [[sodium arsenite co-treated with Potassium Dichromate co-treated with coenzyme Q10] results in increased lipid oxidation] which results in increased abundance of Malondialdehyde, in Liver (PMID 39177155)
- [sodium arsenite co-treated with Potassium Dichromate] results in increased lipid oxidation, in Brain (PMID 35547012)
- [sodium arsenite co-treated with Potassium Dichromate] results in increased lipid oxidation, in Liver (PMID 39177155)
- [[sodium arsenite co-treated with Potassium Dichromate] results in increased lipid oxidation] which results in increased abundance of Malondialdehyde, in Liver (PMID 39177155)
- [sodium arsenite results in increased abundance of Arsenic] which results in increased lipid oxidation, in Serum (PMID 36689145)
- [sodium arsenite results in increased abundance of Arsenic] which results in increased lipid oxidation, in Colon (PMID 38881217)
- [sodium arsenite results in increased abundance of Arsenic] which results in increased lipid oxidation, in Tissues (PMID 37879473)
- [[sodium arsenite results in increased abundance of Arsenic] which results in increased lipid oxidation] which results in increased abundance of Malondialdehyde, in Serum (PMID 36689145)
- [[sodium arsenite results in increased abundance of Arsenic] which results in increased lipid oxidation] which results in increased abundance of Malondialdehyde, in Colon (PMID 38881217)
- [[sodium arsenite results in increased abundance of Arsenic] which results in increased lipid oxidation] which results in increased abundance of Malondialdehyde, in Tissues (PMID 37879473)
- sodium arsenite results in increased lipid oxidation, in Liver (PMID 24478546, 25367288, 26473898)
- sodium arsenite results in increased lipid oxidation, in Kidney (PMID 26473898)
- sodium arsenite results in increased lipid oxidation, in Lung (PMID 28843991)
- sodium arsenite results in increased lipid oxidation, in Brain (PMID 35547012)
- sodium arsenite results in increased lipid oxidation, in Hippocampus (PMID 27165637)
- sodium arsenite results in increased lipid oxidation, in Neocortex (PMID 27165637)
- sodium arsenite results in increased lipid oxidation, in Cells (PMID 28365685)
- sodium arsenite results in increased lipid oxidation, in Blood, Serum (PMID 38906090)
- [sodium arsenite results in increased lipid oxidation] which results in increased abundance of Malondialdehyde, in Liver (PMID 25367288, 26473898, 27723467)
- [sodium arsenite results in increased lipid oxidation] which results in increased abundance of Malondialdehyde, in Kidney (PMID 26473898)
- [sodium arsenite results in increased lipid oxidation] which results in increased abundance of Malondialdehyde, in Lung (PMID 28843991)
- [sodium arsenite results in increased lipid oxidation] which results in increased abundance of Malondialdehyde, in Brain (PMID 35547012)
- [sodium arsenite results in increased lipid oxidation] which results in increased abundance of Malondialdehyde, in Hippocampus (PMID 27165637)
- [sodium arsenite results in increased lipid oxidation] which results in increased abundance of Malondialdehyde, in Neocortex (PMID 27165637)
- [sodium arsenite results in increased lipid oxidation] which results in increased abundance of Malondialdehyde, in Cells (PMID 28365685)
- [sodium arsenite results in increased lipid oxidation] which results in increased abundance of Thiobarbituric Acid Reactive Substances, in Liver (PMID 24478546)
- sodium arsenite results in increased lymphocyte chemotaxis, in Lung (PMID 28843991)
- Folic Acid inhibits the reaction [sodium arsenite results in increased macrophage activation], in Cerebellum (PMID 39720976)
- [[IFNG protein affects macrophage activation] affects the susceptibility to [sodium arsenite results in increased abundance of Arsenic]] which affects regulation of gene expression, in Bone Marrow, Macrophages, Cells, Cultured (PMID 36617169)
- [[IL4 protein affects macrophage activation] affects the susceptibility to [sodium arsenite results in increased abundance of Arsenic]] which affects regulation of gene expression, in Bone Marrow, Macrophages, Cells, Cultured (PMID 36617169)
- [sodium arsenite results in increased abundance of Arsenic] which affects macrophage activation, in Bone Marrow, Macrophages, Cells, Cultured (PMID 36617169)
- [[sodium arsenite results in increased abundance of Arsenic] which affects macrophage activation] which affects regulation of gene expression, in Bone Marrow, Macrophages, Cells, Cultured (PMID 36617169)
- sodium arsenite results in increased macrophage activation, in Cerebellum (PMID 39720976)
- [sodium arsenite results in increased abundance of Arsenic] which results in increased macrophage migration, in Lung, Macrophages (PMID 30889423)
- sodium arsenite affects maintenance of blood-brain barrier, in Brain (PMID 36435854)
- Curcumin inhibits the reaction [sodium arsenite results in increased membrane lipid catabolic process] (PMID 20593964)
- Melatonin inhibits the reaction [sodium arsenite results in increased membrane lipid catabolic process], in Thymus Gland, Thymocytes, Cells, Cultured (PMID 39096306)
- sodium arsenite affects membrane lipid catabolic process, in Heart (PMID 18197399)
- [sodium arsenite co-treated with Cadmium Chloride co-treated with lead nitrate co-treated with Mercuric Chloride co-treated with chromium trioxide co-treated with chromium trioxide co-treated with manganese chloride co-treated with ferric chloride] results in increased membrane lipid catabolic process, in Liver (PMID 39414706)
- [sodium arsenite co-treated with Selenomethionine] results in increased membrane lipid catabolic process, in Liver (PMID 24218229)
- sodium arsenite results in increased membrane lipid catabolic process (PMID 20593964)
- sodium arsenite results in increased membrane lipid catabolic process, in Liver (PMID 24218229)
- sodium arsenite results in increased membrane lipid catabolic process, in Thymus Gland, Thymocytes, Cells, Cultured (PMID 39096306)
- CTNNB1 protein inhibits the reaction [sodium arsenite results in decreased memory], in Brain, Hippocampus (PMID 38325618)
- DKK1 protein inhibits the reaction [sodium arsenite results in decreased memory], in Brain, Hippocampus (PMID 38325618)
- HBEGF protein inhibits the reaction [sodium arsenite results in decreased memory], in Brain, Hippocampus (PMID 38325618)
- Lithium Chloride inhibits the reaction [sodium arsenite results in decreased memory], in Brain, Hippocampus (PMID 38325618)
- Minocycline inhibits the reaction [[sodium arsenite results in increased abundance of Arsenic] which results in decreased memory] (PMID 35351628)
- sodium arsenite affects memory (PMID 36435854, 39111240)
- sodium arsenite results in decreased memory (PMID 29204679, 31712840)
- sodium arsenite results in decreased memory, in Brain, Hippocampus (PMID 38325618)
- [sodium arsenite results in increased abundance of Arsenic] which results in decreased memory (PMID 35351628)
- sodium arsenite affects methane metabolic process, in Serum (PMID 25367288)
- [sodium arsenite affects methane metabolic process] which results in increased abundance of formic acid, in Serum (PMID 25367288)
- sodium arsenite affects methionine metabolic process, in Blood, Serum (PMID 37301390)
- [sodium arsenite results in increased abundance of Arsenic] which affects microglia development, in Brain (PMID 35777461)
- [[sodium arsenite results in increased abundance of Arsenic] which results in decreased expression of ARG1 mRNA] which affects microglia development, in Brain (PMID 35777461)
- [[sodium arsenite results in increased abundance of Arsenic] which results in decreased expression of MRC1 mRNA] which affects microglia development, in Brain (PMID 35777461)
- [[sodium arsenite results in increased abundance of Arsenic] which results in increased expression of CD86 mRNA] which affects microglia development, in Brain (PMID 35777461)
- [[sodium arsenite results in increased abundance of Arsenic] which results in increased expression of IL6 mRNA] which affects microglia development, in Brain (PMID 35777461)
- [[sodium arsenite results in increased abundance of Arsenic] which results in increased expression of TNF mRNA] which affects microglia development, in Brain (PMID 35777461)
- [[sodium arsenite results in increased abundance of Arsenic] which results in increased expression of AIF1 mRNA] which results in increased microglial cell activation, in Brain (PMID 35777461)
- [sodium arsenite results in increased abundance of Arsenic] which results in increased microglial cell activation, in Brain (PMID 35777461)
- [[sodium arsenite results in increased abundance of Arsenic] which results in increased expression of CSF1R mRNA] which results in increased microglial cell proliferation, in Brain (PMID 35777461)
- [sodium arsenite results in increased abundance of Arsenic] which results in increased microglial cell proliferation, in Brain (PMID 35777461)
- epigallocatechin gallate inhibits the reaction [[sodium arsenite results in increased abundance of Arsenic] which results in increased micronucleus organization], in Bone Marrow Cells (PMID 31350662)
- [sodium arsenite results in increased abundance of Arsenic] which results in increased micronucleus organization, in Bone Marrow Cells (PMID 31350662)
- sodium arsenite results in increased micronucleus organization, in Embryo, Mammalian, Fibroblasts (PMID 33141059)
- 2-aminoethoxydiphenyl borate affects the reaction [[sodium arsenite results in increased abundance of arsenite] which affects mitochondrial calcium ion homeostasis], in Muscle Fibers, Skeletal, Cell Line, Mitochondria (PMID 34453993)
- Ru 360 affects the reaction [[sodium arsenite results in increased abundance of arsenite] which affects mitochondrial calcium ion homeostasis], in Muscle Fibers, Skeletal, Cell Line, Mitochondria (PMID 34453993)
- Ryanodine affects the reaction [[sodium arsenite results in increased abundance of arsenite] which affects mitochondrial calcium ion homeostasis], in Muscle Fibers, Skeletal, Cell Line, Mitochondria (PMID 34453993)
- [sodium arsenite results in increased abundance of arsenite] which affects mitochondrial calcium ion homeostasis, in Muscle Fibers, Skeletal, Cell Line, Mitochondria (PMID 34453993)
- salvianolic acid A affects the reaction [[sodium arsenite results in increased abundance of Arsenic] which affects mitochondrion organization], in Kidney, Mitochondria (PMID 37879473)
- [sodium arsenite results in increased abundance of Arsenic] which affects mitochondrion organization, in Kidney, Mitochondria (PMID 37879473)
- [sodium arsenite results in increased abundance of Arsenic] which results in decreased mitochondrion organization, in Sertoli Cells, Cell Line, Transformed, Mitochondria (PMID 38157908)
- sodium arsenite affects mitotic cell cycle process, in Cerebellum (PMID 39720976)
- sodium arsenite results in increased molecular condensate scaffold activity, in Skin, Keratinocytes (PMID 39490166)
- YTHDF2 promotes the reaction [sodium arsenite results in increased molecular condensate scaffold activity], in Skin, Keratinocytes (PMID 39490166)
- [YTHDF2 promotes the reaction [sodium arsenite results in increased molecular condensate scaffold activity]] which results in decreased expression of PTEN protein, in Skin, Keratinocytes (PMID 39490166)
- [Phloretin co-treated with biochanin A co-treated with coenzyme Q10] inhibits the reaction [[sodium arsenite co-treated with Potassium Dichromate] results in increased mononuclear cell migration], in Liver (PMID 39177155)
- [sodium arsenite co-treated with Potassium Dichromate] results in increased mononuclear cell migration, in Liver (PMID 39177155)
- [sodium arsenite results in increased mRNA localization resulting in post-transcriptional regulation of gene expression] which affects the localization of GRIA2 mRNA, in Neural Stem Cells, Cell Line, Tumor, Hybrid Cells (PMID 24231679)
- [[sodium arsenite results in increased mRNA localization resulting in post-transcriptional regulation of gene expression] which affects the localization of GRIA2 mRNA] which results in decreased expression of GRIA2 protein, in Neural Stem Cells, Cell Line, Tumor, Hybrid Cells (PMID 24231679)
- [[sodium arsenite results in increased abundance of Arsenic] which results in decreased skeletal muscle tissue regeneration] which results in decreased muscle cell development, in Muscle, Skeletal, Cells, Cultured (PMID 37527016)
- sodium arsenite results in increased myeloid progenitor cell differentiation, in Bone Marrow, Hematopoietic Stem Cells (PMID 35961411)
- sodium arsenite results in decreased myoblast fate specification, in Embryo, Mammalian, Stem Cells, Cells, Cultured (PMID 26024302)
- sodium arsenite results in decreased myotube differentiation, in Embryonic Stem Cells (PMID 27158593)
- [sodium arsenite results in increased abundance of arsenite] inhibits the reaction [IL2 protein results in increased natural killer cell activation], in Spleen, Killer Cells, Natural, Cells, Cultured (PMID 33301752)
- [Phloretin co-treated with biochanin A co-treated with coenzyme Q10] inhibits the reaction [[sodium arsenite co-treated with Potassium Dichromate] results in increased necrotic cell death], in Liver (PMID 39177155)
- [sodium arsenite co-treated with Potassium Dichromate] results in increased necrotic cell death, in Liver (PMID 39177155)
- sodium arsenite results in increased necrotic cell death, in Liver (PMID 37505544)
- sodium arsenite results in decreased negative regulation of ATP biosynthetic process, in Testis (PMID 38685555)
- sodium arsenite results in increased negative regulation of ATP biosynthetic process, in Embryo, Mammalian, Cell Line (PMID 38359550)
- epigallocatechin gallate inhibits the reaction [sodium arsenite results in increased negative regulation of B cell differentiation], in Spleen (PMID 28365685)
- sodium arsenite results in increased negative regulation of B cell differentiation, in Spleen (PMID 28365685)
- Melatonin inhibits the reaction [sodium arsenite results in increased negative regulation of catalase activity], in Thymus Gland, Thymocytes, Cells, Cultured (PMID 39096306)
- sodium arsenite affects negative regulation of catalase activity, in Heart (PMID 18197399)
- [sodium arsenite co-treated with Cadmium Chloride co-treated with lead nitrate co-treated with Mercuric Chloride co-treated with chromium trioxide co-treated with chromium trioxide co-treated with manganese chloride co-treated with ferric chloride] results in increased negative regulation of catalase activity, in Liver (PMID 39414706)
- sodium arsenite results in increased negative regulation of catalase activity, in Thymus Gland, Thymocytes, Cells, Cultured (PMID 39096306)
- Melatonin inhibits the reaction [sodium arsenite results in increased negative regulation of CD4-positive, CD25-positive, alpha-beta regulatory T cell differentiation], in Thymus Gland, Thymocytes, Cells, Cultured (PMID 39096306)
- sodium arsenite results in increased negative regulation of CD4-positive, CD25-positive, alpha-beta regulatory T cell differentiation, in Thymus Gland, Thymocytes, Cells, Cultured (PMID 39096306)
- Melatonin inhibits the reaction [sodium arsenite results in increased negative regulation of cell cycle phase transition], in Thymus Gland, Thymocytes, Cells, Cultured (PMID 39096306)
- sodium arsenite results in increased negative regulation of cell cycle phase transition, in Thymus Gland, Thymocytes, Cells, Cultured (PMID 39096306)
- SHH protein inhibits the reaction [sodium arsenite affects negative regulation of cell differentiation], in Embryonic Stem Cells, Cell Line (PMID 25448440)
- sodium arsenite affects negative regulation of cell differentiation, in Embryonic Stem Cells, Cell Line (PMID 25448440)
- sodium arsenite results in increased negative regulation of cell differentiation, in Embryonal Carcinoma Stem Cells, Cell Line (PMID 29121352)
- [[CPEB4 gene mutant form co-treated with CPEB2 gene mutant form] affects the susceptibility to sodium arsenite] which results in increased negative regulation of cell population proliferation, in Embryo, Mammalian, Fibroblasts (PMID 25237887)
- CTNNB1 protein inhibits the reaction [sodium arsenite results in increased negative regulation of cell population proliferation], in Brain, Hippocampus, Neurons (PMID 38325618)
- DKK1 protein inhibits the reaction [sodium arsenite results in increased negative regulation of cell population proliferation], in Brain, Hippocampus, Neurons (PMID 38325618)
- HBEGF protein inhibits the reaction [sodium arsenite results in increased negative regulation of cell population proliferation], in Brain, Hippocampus, Neurons (PMID 38325618)
- Lithium Chloride inhibits the reaction [sodium arsenite results in increased negative regulation of cell population proliferation], in Brain, Hippocampus, Neurons (PMID 38325618)
- [NFE2L1 protein alternative form results in increased susceptibility to sodium arsenite] which results in increased negative regulation of cell population proliferation, in Neural Stem Cells, Cell Line, Tumor (PMID 28237703)
- SB 203580 inhibits the reaction [sodium arsenite affects negative regulation of cell population proliferation], in NIH 3T3 Cells (PMID 11807808)
- Selenomethionine inhibits the reaction [sodium arsenite affects negative regulation of cell population proliferation], in Spleen, Lymphocytes, Cells, Cultured (PMID 24218229)
- sodium arsenite affects negative regulation of cell population proliferation, in NIH 3T3 Cells (PMID 11807808)
- sodium arsenite affects negative regulation of cell population proliferation, in Brain, Cell Line, Tumor (PMID 7940556)
- sodium arsenite affects negative regulation of cell population proliferation, in Blood Vessels, Endothelial Cells, Cell Line (PMID 16338954)
- sodium arsenite affects negative regulation of cell population proliferation, in Spleen, Lymphocytes, Cells, Cultured (PMID 24218229)
- sodium arsenite results in increased negative regulation of cell population proliferation, in Embryo, Mammalian, Fibroblasts, Cells, Cultured (PMID 29944914)
- sodium arsenite results in increased negative regulation of cell population proliferation, in Fibroblasts (PMID 28359760)
- sodium arsenite results in increased negative regulation of cell population proliferation, in Neural Stem Cells, Cell Line, Tumor (PMID 28237703)
- sodium arsenite results in increased negative regulation of cell population proliferation, in NIH 3T3 Cells (PMID 28237703)
- sodium arsenite results in increased negative regulation of cell population proliferation, in Brain, Hippocampus, Neurons (PMID 38325618)
- SQSTM1 protein mutant form promotes the reaction [sodium arsenite results in increased negative regulation of cell population proliferation], in Fibroblasts (PMID 28359760)
- TRP53 gene mutant form promotes the reaction [sodium arsenite results in increased negative regulation of cell population proliferation], in Embryo, Mammalian, Fibroblasts, Cells, Cultured (PMID 29944914)
- UBB mRNA inhibits the reaction [sodium arsenite results in increased negative regulation of cell population proliferation], in Neural Stem Cells, Cell Line, Tumor (PMID 28237703)
- UBC mRNA inhibits the reaction [sodium arsenite results in increased negative regulation of cell population proliferation], in Neural Stem Cells, Cell Line, Tumor (PMID 28237703)
- sodium arsenite results in increased negative regulation of cellular respiration, in Embryo, Mammalian, Cell Line (PMID 38359550)
- sodium arsenite results in increased negative regulation of cellular response to insulin stimulus, in Embryo, Mammalian, Adipose Tissue, White (PMID 38368966)
- sodium arsenite results in increased negative regulation of eating behavior (PMID 25610880)
- sodium arsenite results in increased negative regulation of embryonic development, in Embryo, Mammalian (PMID 38387523)
- sodium arsenite results in increased negative regulation of estradiol secretion, in Blood, Serum (PMID 37691128, 39490100)
- sodium arsenite results in increased negative regulation of fatty acid oxidation, in Blood, Serum (PMID 38906090)
- sodium arsenite results in increased negative regulation of follicle-stimulating hormone secretion, in Blood, Serum (PMID 37691128, 39490100)
- RBL2 protein promotes the reaction [sodium arsenite results in increased negative regulation of G0 to G1 transition], in B-Lymphocytes, Cell Line, Tumor (PMID 25787150)
- sodium arsenite results in increased negative regulation of G0 to G1 transition, in B-Lymphocytes, Cell Line, Tumor (PMID 25787150)
- [sodium arsenite co-treated with Cadmium Chloride co-treated with lead acetate] results in increased negative regulation of G1/S transition of mitotic cell cycle, in 3T3 Cells (PMID 24782466)
- A73025 inhibits the reaction [sodium arsenite results in increased negative regulation of glutathione biosynthetic process], in Blood, Serum (PMID 39653196)
- [sodium arsenite co-treated with Cadmium Chloride co-treated with lead nitrate co-treated with Mercuric Chloride co-treated with chromium trioxide co-treated with chromium trioxide co-treated with manganese chloride co-treated with ferric chloride] results in increased negative regulation of glutathione biosynthetic process, in Liver (PMID 39414706)
- sodium arsenite results in increased negative regulation of glutathione biosynthetic process, in Blood, Serum (PMID 39653196)
- A73025 inhibits the reaction [sodium arsenite results in increased negative regulation of glutathione peroxidase activity], in Blood, Serum (PMID 39653196)
- Melatonin inhibits the reaction [sodium arsenite results in increased negative regulation of glutathione peroxidase activity], in Thymus Gland, Thymocytes, Cells, Cultured (PMID 39096306)
- sodium arsenite affects negative regulation of glutathione peroxidase activity, in Heart (PMID 18197399)
- sodium arsenite results in increased negative regulation of glutathione peroxidase activity, in Blood, Serum (PMID 39653196)
- sodium arsenite results in increased negative regulation of glutathione peroxidase activity, in Thymus Gland, Thymocytes, Cells, Cultured (PMID 39096306)
- sodium arsenite results in increased negative regulation of granulosa cell proliferation, in Ovary, Ovarian Follicle, Granulosa Cells (PMID 39490100)
- sodium arsenite results in increased negative regulation of histone H3-K27 trimethylation, in Skin (PMID 35364107)
- [TRP53 gene mutant form affects the susceptibility to sodium arsenite] which results in increased negative regulation of I-kappaB kinase/NF-kappaB signaling, in Embryo, Mammalian, Fibroblasts, Cells, Cultured (PMID 29944914)
- CHAC1 protein promotes the reaction [sodium arsenite results in increased negative regulation of insulin secretion involved in cellular response to glucose stimulus], in Pancreas, Cell Line, Tumor, Embryo, Mammalian, Cell Line, Transformed (PMID 39667319)
- METTL3 protein inhibits the reaction [sodium arsenite results in increased negative regulation of insulin secretion involved in cellular response to glucose stimulus], in Pancreas, Cell Line, Tumor, Embryo, Mammalian, Cell Line, Transformed (PMID 39667319)
- sodium arsenite results in increased negative regulation of insulin secretion involved in cellular response to glucose stimulus, in Insulin-Secreting Cells (PMID 29905828)
- sodium arsenite results in increased negative regulation of insulin secretion involved in cellular response to glucose stimulus, in Serum (PMID 31170414)
- sodium arsenite results in increased negative regulation of insulin secretion involved in cellular response to glucose stimulus, in Pancreas, Cell Line, Tumor, Embryo, Mammalian, Cell Line, Transformed (PMID 39667319)
- Selenomethionine inhibits the reaction [sodium arsenite affects negative regulation of interleukin-12 production], in Spleen, Lymphocytes, Cells, Cultured (PMID 24218229)
- sodium arsenite affects negative regulation of interleukin-12 production, in Spleen, Lymphocytes, Cells, Cultured (PMID 24218229)
- sodium arsenite inhibits the reaction [Amino Acids, Peptides, and Proteins affects negative regulation of interleukin-2 production], in T-Lymphocytes, Cells, Cultured (PMID 17009048)
- Selenomethionine inhibits the reaction [sodium arsenite affects negative regulation of interleukin-4 production], in Spleen, Lymphocytes, Cells, Cultured (PMID 24218229)
- sodium arsenite affects negative regulation of interleukin-4 production, in Spleen, Lymphocytes, Cells, Cultured (PMID 24218229)
- LIPE protein promotes the reaction [sodium arsenite promotes the reaction [Dietary Fats results in increased negative regulation of lipid catabolic process]], in Adipose Tissue (PMID 36801214)
- PLIN1 protein promotes the reaction [sodium arsenite promotes the reaction [Dietary Fats results in increased negative regulation of lipid catabolic process]], in Adipose Tissue (PMID 36801214)
- sodium arsenite promotes the reaction [Dietary Fats results in increased negative regulation of lipid catabolic process], in Adipose Tissue (PMID 36801214)
- RBL2 mutant form inhibits the reaction [sodium arsenite results in increased negative regulation of mitotic cell cycle], in Blood, Cell Line, Tumor (PMID 23890198)
- [sodium arsenite co-treated with Cadmium Chloride co-treated with lead acetate] results in increased negative regulation of mitotic cell cycle, in 3T3 Cells (PMID 24782466)
- sodium arsenite results in increased negative regulation of mitotic cell cycle, in Blood, Cell Line, Tumor (PMID 23890198)
- sodium arsenite results in increased negative regulation of mitotic cell cycle, in Testis (PMID 30278210)
- sodium arsenite results in increased negative regulation of oocyte development, in Ovary, Ovarian Follicle (PMID 39490100)
- sodium arsenite results in increased negative regulation of ovarian follicle development, in Ovary, Ovarian Follicle (PMID 39490100)
- sodium arsenite results in decreased negative regulation of oxidative phosphorylation, in Testis (PMID 38685555)
- sodium arsenite affects negative regulation of phosphatidylinositol 3-kinase signaling, in Stem Cells, Cell Line (PMID 23143138)
- sodium arsenite results in increased negative regulation of polysome binding, in Embryo, Mammalian, Fibroblasts (PMID 24898249)
- sodium arsenite results in increased negative regulation of polysome binding, in Neural Stem Cells, Cell Line, Tumor, Hybrid Cells (PMID 24231679)
- [sodium arsenite results in increased negative regulation of polysome binding] which affects the localization of YBX1 protein, in Neural Stem Cells, Cell Line, Tumor, Hybrid Cells (PMID 24231679)
- [NFE2L1 protein alternative form results in increased susceptibility to sodium arsenite] which results in increased negative regulation of proteasomal protein catabolic process, in Neural Stem Cells, Cell Line, Tumor (PMID 28237703)
- sodium arsenite affects negative regulation of protein kinase B signaling, in Stem Cells, Cell Line (PMID 23143138)
- sodium arsenite results in increased negative regulation of sequestering of zinc ion, in Hippocampus, Neurons, Cell Line, Transformed (PMID 29298433)
- sodium arsenite results in increased negative regulation of sequestering of zinc ion, in Hippocampus (PMID 29298433)
- sodium arsenite affects negative regulation of smoothened signaling pathway, in Embryonic Stem Cells, Cell Line (PMID 25448440)
- A73025 inhibits the reaction [sodium arsenite results in increased negative regulation of superoxide dismutase activity], in Blood, Serum (PMID 39653196)
- Melatonin inhibits the reaction [sodium arsenite results in increased negative regulation of superoxide dismutase activity], in Thymus Gland, Thymocytes, Cells, Cultured (PMID 39096306)
- sodium arsenite affects negative regulation of superoxide dismutase activity, in Heart (PMID 18197399)
- [sodium arsenite co-treated with Cadmium Chloride co-treated with lead nitrate co-treated with Mercuric Chloride co-treated with chromium trioxide co-treated with chromium trioxide co-treated with manganese chloride co-treated with ferric chloride] results in increased negative regulation of superoxide dismutase activity, in Liver (PMID 39414706)
- sodium arsenite results in increased negative regulation of superoxide dismutase activity, in Blood, Serum (PMID 39653196)
